SNARE_complex
Type: complex
Organism: Homo sapiens
Identifier: SIGNOR-C346
Members: SNAP25, VAMP2, STX1A

Curated causal relations that act on it:
1. COG tethering complex (complex: COG7, COG2, COG1, COG3, COG8, COG4, COG5, COG6) up-regulates the activity of SNARE_complex (complex) by binding.
  Evidence (PMID 23378023; Homo sapiens): Multisubunit tethering complexes (MTCs) positively regulate vesicular fusion by as yet unclear mechanism. In this study we provide evidence that the MTC COG enhances the assembly of fusogenic Golgi SNARE complexes and concomitantly prevents nonfusogenic tSNARE interactions. This capability is possibly mediated by multiple direct interactions of COG subunits and specific Golgi SNAREs and SM (Sec1/Munc18) proteins.
2. CORVET tethering complex (complex: VPS8, TGFBRAP1, VPS33A, VPS16, VPS11, VPS18) up-regulates the activity of SNARE_complex (complex) by binding.
  Evidence (PMID 23351085; Homo sapiens): The two Vps-C complexes CORVET (class C core vacuole/endosome tethering) and HOPS (homotypic fusion and vacuole protein sorting) perform diverse biochemical functions in endocytosis: they tether membranes, interact with Rab GTPases, activate and proof-read SNARE assembly to drive membrane fusion, and possibly attach endosomes to the cytoskeleton. The core subunits Vps11, Vps16 and Vps18 present the SNARE-interacting Vps33 subunit on one side and bind the Rab GTPase interaction module through Vps3/Vps8 (in CORVET) or Vps39/Vps41 (in HOPS) on the other side (Fig. 3A) The core subunits Vps11, Vps16 and Vps18 present the SNARE-interacting Vps33 subunit on one side and bind the Rab GTPase interaction module through Vps3/Vps8 (in CORVET) or Vps39/Vps41 (in HOPS) on the other side (Fig. 3A)
3. Exocyst_EXOC6 variant (complex: EXOC5, EXOC3, EXOC8, EXOC6, EXOC4, EXOC2, EXOC1, EXOC7) up-regulates the activity of SNARE_complex (complex) by binding.
  Evidence (PMID 30205058; Homo sapiens): The exocyst is a multisubunit protein complex that was first identified and characterized in budding yeast. This complex mediates the tethering of secretory vesicles to the plasma membrane prior to fusion mediated by soluble N-ethylmaleimide-sensitive factor attachment protein receptors (SNAREs). Sec3 interacts with PI(4,5)P2 (red dots) in the plasma membrane. Its interaction with the t-SNARE protein Sso promotes the assembly of the Sso–Sec9 binary t-SNARE complex.
4. Exocyst_EXOC6B variant (complex: EXOC5, EXOC3, EXOC8, EXOC4, EXOC2, EXOC1, EXOC7, EXOC6B) up-regulates the activity of SNARE_complex (complex) by binding.
  Evidence (PMID 30205058; Homo sapiens): The exocyst is a multisubunit protein complex that was first identified and characterized in budding yeast. This complex mediates the tethering of secretory vesicles to the plasma membrane prior to fusion mediated by soluble N-ethylmaleimide-sensitive factor attachment protein receptors (SNAREs). Sec3 interacts with PI(4,5)P2 (red dots) in the plasma membrane. Its interaction with the t-SNARE protein Sso promotes the assembly of the Sso–Sec9 binary t-SNARE complex.
5. HOPS tethering complex (complex: VPS41, VPS33A, VPS39, VPS16, VPS11, VPS18) up-regulates the activity of SNARE_complex (complex) by binding.
  Evidence (PMID 23351085; Homo sapiens): The two Vps-C complexes CORVET (class C core vacuole/endosome tethering) and HOPS (homotypic fusion and vacuole protein sorting) perform diverse biochemical functions in endocytosis: they tether membranes, interact with Rab GTPases, activate and proof-read SNARE assembly to drive membrane fusion, and possibly attach endosomes to the cytoskeleton. The core subunits Vps11, Vps16 and Vps18 present the SNARE-interacting Vps33 subunit on one side and bind the Rab GTPase interaction module through Vps3/Vps8 (in CORVET) or Vps39/Vps41 (in HOPS) on the other side (Fig. 3A) The core subunits Vps11, Vps16 and Vps18 present the SNARE-interacting Vps33 subunit on one side and bind the Rab GTPase interaction module through Vps3/Vps8 (in CORVET) or Vps39/Vps41 (in HOPS) on the other side (Fig. 3A)
6. STXBP1 (Syntaxin-binding protein 1) up-regulates the activity of SNARE_complex (complex) by transcriptional regulation.
  Evidence (PMID 30267828; Homo sapiens, neuron): In neuronal exocytosis, Munc18-1 (aSM-protein) and Munc13-1/2 (similar to CATCHRs) arethe relevant proteins responsible for SNARE-complex formation. Munc18-1 associates with syntaxin-1 in its'closed' conformation, i.e. with the regulatory Habc-domain folded against the SNARE (H3-)-domain. Opening-up of syntaxin is catalyzed by the Mun-domainwithin Munc13-1/2 and allows assembly with the partnerSNARE SNAP-25 and possibly VAMP2.
7. UNC13A (Protein unc-13 homolog A) up-regulates the activity of SNARE_complex (complex) by transcriptional regulation.
  Evidence (PMID 30267828; Homo sapiens, neuron): In neuronal exocytosis, Munc18-1 (aSM-protein) and Munc13-1/2 (similar to CATCHRs) arethe relevant proteins responsible for SNARE-complex formation. Munc18-1 associates with syntaxin-1 in its'closed' conformation, i.e. with the regulatory Habc-domain folded against the SNARE (H3-)-domain. Opening-up of syntaxin is catalyzed by the Mun-domainwithin Munc13-1/2 and allows assembly with the partnerSNARE SNAP-25 and possibly VAMP2.
8. UNC13B (Protein unc-13 homolog B) up-regulates the activity of SNARE_complex (complex) by transcriptional regulation.
  Evidence (PMID 30267828; Homo sapiens, neuron): In neuronal exocytosis, Munc18-1 (aSM-protein) and Munc13-1/2 (similar to CATCHRs) arethe relevant proteins responsible for SNARE-complex formation. Munc18-1 associates with syntaxin-1 in its'closed' conformation, i.e. with the regulatory Habc-domain folded against the SNARE (H3-)-domain. Opening-up of syntaxin is catalyzed by the Mun-domainwithin Munc13-1/2 and allows assembly with the partnerSNARE SNAP-25 and possibly VAMP2.
9. SNAP25 (Synaptosomal-associated protein 25) is a component of SNARE_complex (complex).
  Evidence (PMID 30267828; Homo sapiens, neuron): The best-studied SNARE-complex is the one formed between three proteins, VAMP2/synaptobrevin-2, syntaxin-1, and SNAP-25, that mediate fast exocytosis in neuronal cells.
10. STX1A (Syntaxin-1A) is a component of SNARE_complex (complex).
  Evidence (PMID 30267828; Homo sapiens, neuron): The best-studied SNARE-complex is the one formed between three proteins, VAMP2/synaptobrevin-2, syntaxin-1, and SNAP-25, that mediate fast exocytosis in neuronal cells.
11. VAMP2 (Vesicle-associated membrane protein 2) is a component of SNARE_complex (complex).
  Evidence (PMID 30267828; Homo sapiens): The best-studied SNARE-complex is the one formed between three proteins, VAMP2/synaptobrevin-2, syntaxin-1, and SNAP-25, that mediate fast exocytosis in neuronal cells.